# secondary-alkyl amine dehydrogenase [NAD(P)+]
EC 1.4.1.28
Class: Oxidoreductases > Acting on the CH-NH2 group of donors > With NAD+ or NADP+ as acceptor
Systematic name: secondary-alkyl amine:NAD(P)+ oxidoreductase (deaminating)
Also called: AmDH (ambiguous); amine dehydrogenase (ambiguous)

Reaction:
* a secondary-alkyl amine + H2O + NAD(P)+ = a ketone + NH3 + NAD(P)H + H+

Reactions in KEGG:
* Secondary-alkyl amine + NAD+ + H2O <=> Ketone + NADH + Ammonia + H+ (R13021)
* Secondary-alkyl amine + NADP+ + H2O <=> Ketone + NADPH + Ammonia + H+ (R13022)

Substrates:
* secondary-alkyl amine; H2O; NAD+; NADP+

Products:
* ketone; NH3; NADH; NADPH; H+

Comment:
* The enzyme has been shown to react preferentially with short-chain ketones such as cyclohexanone, primary amine groups attached to secondary alkyl groups, or D- and L-amino acids. It also reduces aldehydes to primary amines. Cosubstrate preference depends on the substrate.

Orthologs:
* secondary-alkyl amine dehydrogenase [NAD(P)+] (amdH, K25950)

History:
* EC 1.4.1.28 created 2022

References:
* Itoh N et al. Determining a novel NAD+-dependent amine dehydrogenase with a broad substrate range from Streptomyces virginiae IFO 12827: purification and characterization. Journal of Molecular Catalysis B: Enzymatic 10:281-290 (2000)
* Mayol O et al. Asymmetric reductive amination by a wild-type amine dehydrogenase from the thermophilic bacteria Petrotoga mobilis. Catalysis Science & Technology 6:7421-7428 (2016)
* Mayol O et al. A family of native amine dehydrogenases for the asymmetric reductive amination of ketones. Nature Catalysis 2:324-333 (2019)
* Lee S et al. The reductive amination of carbonyl compounds using native amine dehydrogenase from Laribacter hongkongensis. Biotechnol Bioprocess Eng 26:384-391 (2021)
